Equation: (2E,6E)-farnesyl diphosphate + H2O = epi-cedrol + diphosphate
Left side:
- (2E,6E)-farnesyl diphosphate [2-trans,6-trans-farnesyl diphosphate(3−)]: CHEBI:175763; formula C15H25O7P2, charge -3; SMILES CC(C)=CCC/C(C)=C/CC/C(C)=C/COP(=O)([O-])OP(=O)([O-])[O-]
- H2O [water]: CHEBI:15377; formula H2O, charge 0; SMILES O
Right side:
- epi-cedrol: CHEBI:52226; formula C15H26O, charge 0; SMILES C[C@@H]1CC[C@H]2C(C)(C)[C@H]3C[C@@]12CC[C@]3(C)O
- diphosphate [diphosphate(3−)]: CHEBI:33019; formula HO7P2, charge -3; SMILES O=P([O-])([O-])OP(=O)([O-])O
Reaction SMILES (left to right): CC(C)=CCC/C(C)=C/CC/C(C)=C/COP(=O)([O-])OP(=O)([O-])[O-].[H]O[H]>>[H][C@@]12CC[C@@H](C)[C@@]13CC[C@](C)(O)[C@H](C3)C2(C)C.O=P([O-])([O-])OP(=O)([O-])O
Status: approved, chemically balanced.

Enzymes curated in Swiss-Prot (1 proteins, 1 organisms):
- Artemisia annua (Sweet wormwood): ECS1 (Q9LLR9)

Literature: PMID:10486140, PMID:10486139

Enzyme classification: EC 4.2.3.39, epi-cedrol synthase
Gene Ontology function: GO:0052682 epi-cedrol synthase activity
Cross-references: MetaCyc RXN-10004; KEGG R09140
Rhea entry RHEA:26115.
